Fatty acid biosynthesis in Brucella abortus (strain S19)

Class: Lipid metabolism

Member: Acyl carrier protein, gene acpP (BAbS19_I04480), UniProt B2S9V7
  Location: Cytoplasm
  Function: Carrier of the growing fatty acid chain in fatty acid biosynthesis.
  Evidence for the pathway: by sequence model
Member: 3-hydroxydecanoyl-[acyl-carrier-protein] dehydratase, gene fabA (BAbS19_I20350), UniProt B2S9G5, EC 4.2.1.59, 5.3.3.14
  a (3R)-hydroxyacyl-[ACP] = a (2E)-enoyl-[ACP] + H2O [RHEA:13097]
  (3R)-hydroxydecanoyl-[ACP] = (2E)-decenoyl-[ACP] + H2O [RHEA:41860]
  (2E)-decenoyl-[ACP] = (3Z)-decenoyl-[ACP] [RHEA:23568]
  Location: Cytoplasm
  Evidence for the pathway: by sequence model
Member: Beta-ketoacyl-[acyl-carrier-protein] synthase III, gene fabH (BAbS19_I07470), UniProt B2S524, EC 2.3.1.180
  malonyl-[ACP] + acetyl-CoA + H(+) = 3-oxobutanoyl-[ACP] + CO2 + CoA [RHEA:12080]
  Location: Cytoplasm
  Function: Catalyzes the condensation reaction of fatty acid synthesis by the addition to an acyl acceptor of two carbons from malonyl-ACP. Catalyzes the first condensation reaction which initiates fatty acid synthesis and may therefore play a role in governing the total rate of fatty acid production. Possesses both acetoacetyl-ACP synthase and acetyl transacylase activities. Its substrate specificity determines the biosynthesis of branched-chain and/or straight-chain of fatty acids.
  Evidence for the pathway: by sequence model
